D-beta-Phenylalanine (cpd31134) in ModelSEED biochemistry

formula C9H11NO2, charge 0, mass 165.079; SMILES [NH3+][C@@H](CC(=O)[O-])c1ccccc1; InChIKey UJOYFRCOTPUKAK-QMMMGPOBSA-N

Synonyms: (3S)-3-ammonio-3-phenylpropanoate; (3S)-3-azaniumyl-3-phenylpropanoate; (3S)-beta-phenylalanine; (S)-3-Amino-3-phenylpropanoate; (S)-3-amino-3-phenylpropanoate; (S)-3-amino-3-phenylpropanoic acid zwitterion; (S)-beta-phenylalanine; (S)-beta-phenylalanine zwitterion

KEGG C20488; MetaCyc CPD-14668; ChEBI 68506

Formed in:
- L-Phenylalanine <=> D-beta-Phenylalanine (rxn40129, EC 5.4.3.11)
Consumed in:
- 2-Oxoglutarate + D-beta-Phenylalanine <=> L-Glutamate + Benzoyl acetate (rxn52444)
- Pyruvate + D-beta-Phenylalanine <=> L-Alanine + Benzoyl acetate (rxn52445)